MNXR170385: reaction in the MetaNetX namespace

Reaction: diphosphate (MNXM11) + AMP (MNXM728294) + (10Z,15Z)-12-oxophytodienoyl-CoA (MNXM745505) = ATP (MNXM3) + CoA (MNXM727276) + (9S,13S,15Z)-12-oxophyto-10,15-dienoate (MNXM729361)
Mass and charge balanced.

The same reaction in each source database:
- Rhea 54896: (9S,13S,15Z)-12-oxophyto-10,15-dienoate + ATP + CoA = (10Z,15Z)-12-oxophytodienoyl-CoA + AMP + diphosphate
